hsa-miR-301b-5p
Organism: Homo sapiens
Identifier: MIMAT0032026

Regulation collected from pathway and interaction resources:
- EGR1 (Early growth response protein 1) regulates transcription of hsa-miR-301b-5p [TransmiR; PMID 20811575]
- IL6 (Interleukin-6) represses transcription of hsa-miR-301b-5p [TransmiR; PMID 20146264]
- POU5F1 (POU domain, class 5, transcription factor 1) induces transcription of hsa-miR-301b-5p [TransmiR; PMID 24960162]